Pathway: 2-deoxy-D-ribose 1-phosphate degradation
Organism: Thermosynechococcus vestitus (strain NIES-2133 / IAM M-273 / BP-1)

Class: Carbohydrate degradation

Sub-pathway: D-glyceraldehyde 3-phosphate and acetaldehyde from 2-deoxy-alpha-D-ribose 1-phosphate
Step 2 of 2: Deoxyribose-phosphate aldolase, gene deoC (tlr1079), UniProt Q8DJZ1, EC 4.1.2.4
  2-deoxy-D-ribose 5-phosphate = D-glyceraldehyde 3-phosphate + acetaldehyde [RHEA:12821]
  Location: Cytoplasm
  Evidence for the pathway: by sequence model
